Myoblast Fusion Complex (MFC)
Organism: Homo sapiens
Source: TCDB, family

Members (3):
MYMK, PGAP6, TMEM8B